RHEA:60704: a 1-acyl-sn-glycero-3-phosphoethanolamine = a 1-acyl-sn-glycero-2,3-cyclic phosphate + ethanolamine

Left side:
- a 1-acyl-sn-glycero-3-phosphoethanolamine [1-acyl-sn-glycero-3-phosphoethanolamine zwitterion]: CHEBI:64381; formula C6H13NO7PR, charge 0; SMILES [1*]C(=O)OC[C@@H](O)COP(=O)([O-])OCC[NH3+]
Right side:
- a 1-acyl-sn-glycero-2,3-cyclic phosphate [1-acyl-sn-glycero-2,3-cyclic phosphate(1−)]: CHEBI:143947; formula C4H5O6PR, charge -1; SMILES *C(=O)OC[C@@H]1COP(=O)([O-])O1
- ethanolamine [ethanolaminium(1+)]: CHEBI:57603; formula C2H8NO, charge 1; SMILES [NH3+]CCO
Reaction SMILES (left to right): [1*]C(=O)OC[C@@H](O)COP(=O)([O-])OCC[NH3+]>>*C(=O)OC[C@@H]1COP(=O)([O-])O1.[NH3+]CCO
Status: approved, chemically balanced.
General form of 1 reaction(s):
- 1-tetradecanoyl-sn-glycero-3-phosphoethanolamine = 1-tetradecanoyl-sn-glycero-2,3-cyclic phosphate + ethanolamine (RHEA:60608)

Enzymes curated in Swiss-Prot (219 proteins, 26 organisms):
- Loxosceles arizonica (Arizona brown spider): Dermonecrotic toxin LarSicTox-betaID1 (A0A0D4WTV1; experimental; PMID:25752604); Dermonecrotic toxin LarSicTox-alphaIB2bii (C0JAU4; by similarity); Dermonecrotic toxin LarSicTox-alphaIB2c (C0JAU6; by similarity); Dermonecrotic toxin LarSicTox-alphaIB1aii (C0JAV0; by similarity); Dermonecrotic toxin LarSicTox-alphaIB1aiii (C0JAV1; by similarity); Dermonecrotic toxin LarSicTox-alphaIB1aiv (C0JAV2; by similarity); Dermonecrotic toxin LarSicTox-alphaIB1b (C0JAW0; by similarity); Dermonecrotic toxin LarSicTox-alphaIB1c (C0JAW3; by similarity); Dermonecrotic toxin LarSicTox-alphaII1 (C0JB08; by similarity); Dermonecrotic toxin LarSicTox-alphaIII1 (C0JB09; by similarity); Dermonecrotic toxin LarSicTox-alphaIV1 (C0JB22; by similarity); Dermonecrotic toxin LarSicTox-alphaVII1 (C0JB30; by similarity); Dermonecrotic toxin LarSicTox-alphaIB1ai (Q4ZFU1; by similarity); Dermonecrotic toxin LarSicTox-alphaI-1 (Q7Z1N0; by similarity); Dermonecrotic toxin LarSicTox-alphaIB2a (Q7Z1Y7; by similarity)
- Sicarius terrosus (Cave spider): Dermonecrotic toxin StSicTox-betaIB1i (A0A0D4WV12; experimental; PMID:25752604); Dermonecrotic toxin StSicTox-betaIC1 (C0JB39; by similarity); Dermonecrotic toxin StSicTox-betaIF1 (C0JB54; by similarity)
- Hemiscorpius lepturus (Scorpion): Dermonecrotic toxin Hl-PLD1 (A0A1L4BJ98; by similarity)
- Ixodes scapularis (Black-legged tick) (Deer tick): SPH, Dermonecrotic toxin SPH (Q202J4; by similarity)
- Loxosceles aff. spinulosa (strain GJB-2008) (Recluse spider): Dermonecrotic toxin LafSicTox-betaIE2 (C0JB48; by similarity); Dermonecrotic toxin LafSicTox-betaIE1 (C0JB51; by similarity)
- Loxosceles amazonica (Recluse spider): Dermonecrotic toxin LamSicTox-alphaIC1 (C0JAZ9; by similarity); Dermonecrotic toxin LamSicTox-alphaIV1i (C0JB18; by similarity); Dermonecrotic toxin LamSicTox-alphaIV1ii (C0JB19; by similarity); Dermonecrotic toxin LamSicTox-alphaIV1iii (C0JB20; by similarity)
- Loxosceles apachea (Apache recluse spider): Dermonecrotic toxin LapSicTox-alphaIB2 (C0JAU3; by similarity); Dermonecrotic toxin LapSicTox-alphaIB1ai (C0JAV3; by similarity); Dermonecrotic toxin LapSicTox-alphaIB1aii (C0JAV4; by similarity); Dermonecrotic toxin LapSicTox-alphaIB1aiii (C0JAV5; by similarity); Dermonecrotic toxin LapSicTox-alphaIB1aiv (C0JAV6; by similarity); Dermonecrotic toxin LapSicTox-alphaIB1c (C0JAV7; by similarity); Dermonecrotic toxin LapSicTox-alphaIB1bi (C0JAV8; by similarity); Dermonecrotic toxin LapSicTox-alphaIB1b2 (C0JAV9; by similarity); Dermonecrotic toxin LapSicTox-alphaIB1b3 (C0JAW2; by similarity); Dermonecrotic toxin LapSicTox-alphaII1 (C0JB07; by similarity)
- Loxosceles boneti (North American fiddleback spider): Dermonecrotic toxin LbSicTox-alphaIB1b (P0C2K0; by similarity); Dermonecrotic toxin LbSicTox-betaIA1a (Q5YD76; by similarity); Dermonecrotic toxin LbSicTox-alphaIB1a (Q5YD77; by similarity)
- Loxosceles cf. spinulosa (strain GJB-2008) (Recluse spider): Dermonecrotic toxin LcsSicTox-betaIC1 (C0JB40; by similarity)
- Loxosceles deserta (Desert recluse spider): Dermonecrotic toxin LdSicTox-alphaIB2 (C0JAU5; by similarity); Dermonecrotic toxin LdSicTox-alphaIB1bi (C0JAW4; by similarity); Dermonecrotic toxin LdSicTox-alphaIB1bii (C0JAW5; by similarity); Dermonecrotic toxin LdSicTox-alphaIB1ai (C0JAW6; by similarity); Dermonecrotic toxin LdSicTox-alphaIB1aii (C0JAW7; by similarity); Dermonecrotic toxin LdSicTox-alphaIB1aiii (C0JAW8; by similarity); Dermonecrotic toxin LdSicTox-alphaIB1aiv (C0JAW9; by similarity); Dermonecrotic toxin LdSicTox-alphaIB1av (C0JAX0; by similarity); Dermonecrotic toxin LdSicTox-alphaIB1avi (C0JAX1; by similarity); Dermonecrotic toxin LdSicTox-alphaIB3b (C0JAX2; by similarity); Dermonecrotic toxin LdSicTox-alphaIB3ai (C0JAX3; by similarity); Dermonecrotic toxin LdSicTox-alphaIB3aii (C0JAX4; by similarity); Dermonecrotic toxin LdSicTox-alphaIB3aiii (C0JAX5; by similarity); Dermonecrotic toxin LdSicTox-alphaIB3aiv (C0JAX7; by similarity); Dermonecrotic toxin LdSicTox-alphaIB3av (C0JAX9; by similarity); Dermonecrotic toxin LdSicTox-alphaIB3avi (C0JAY0; by similarity); Dermonecrotic toxin LdSicTox-alpha-1 (P0C2K1; by similarity)
- Loxosceles gaucho (Spider): Dermonecrotic toxin LgSicTox-alphaIC1 (K9USW8; by similarity); Dermonecrotic toxin LgSicTox-alphaI-1 (P0C2K2; by similarity); Dermonecrotic toxin LgSicTox-beta-LOXN1/LOXN7 (P0C2K3; by similarity); Dermonecrotic toxin LgSicTox-beta-LOXN2 (P0C2K4; by similarity); Dermonecrotic toxin LgSicTox-beta-LOXN3 (P0C2K5; by similarity); Dermonecrotic toxin LgSicTox-beta-LOXN4 (P0C2K6; by similarity); Dermonecrotic toxin LgSicTox-LOXN5 (P0C2K7; by similarity); Dermonecrotic toxin LgSicTox-LOXN6 (P0C2K8; by similarity); Dermonecrotic toxin LgSicTox-beta-LOXN8 (P0C2K9; by similarity); Dermonecrotic toxin LgSicTox-alphaI-Loxn-A (P69502; by similarity); Dermonecrotic toxin LgSicTox-alphaIA1 (Q4VDB5; by similarity)
- Loxosceles hirsuta (Recluse spider): Dermonecrotic toxin LhSicTox-alphaIA2ai (C0JAQ5; by similarity); Dermonecrotic toxin LhSicTox-alphaIA2aii (C0JAQ8; by similarity); Dermonecrotic toxin LhSicTox-alphaIA2aiii (C0JAQ9; by similarity); Dermonecrotic toxin LhSicTox-alphaIA2aiv (C0JAR0; by similarity); Dermonecrotic toxin LhSicTox-alphaIA2av (C0JAR2; by similarity); Dermonecrotic toxin LhSicTox-alphaIA2avi (C0JAR3; by similarity); Dermonecrotic toxin LhSicTox-alphaIA2avii (C0JAR7; by similarity); Dermonecrotic toxin LhSicTox-alphaIA2aviii (C0JAR8; by similarity); Dermonecrotic toxin LhSicTox-alphaIA2bi (C0JAR9; by similarity); Dermonecrotic toxin LhSicTox-alphaIA2bii (C0JAS0; by similarity); Dermonecrotic toxin LhSicTox-alphaIA2biii (C0JAS1; by similarity); Dermonecrotic toxin LhSicTox-alphaIA2biv (C0JAS2; by similarity); Dermonecrotic toxin LhSicTox-alphaIA2bv (C0JAS3; by similarity); Dermonecrotic toxin LhSicTox-alphaIA2bvi (C0JAS4; by similarity); Dermonecrotic toxin LhSicTox-alphaIA1i (C0JAT4; by similarity); Dermonecrotic toxin LhSicTox-alphaIA1ii (C0JAT5; by similarity); Dermonecrotic toxin LhSicTox-alphaIA1iii (C0JAT6; by similarity); Dermonecrotic toxin LhSicTox-alphaIA1iv (C0JAT8; by similarity); Dermonecrotic toxin LhSicTox-alphaIV1i (C0JB14; by similarity); Dermonecrotic toxin LhSicTox-alphaIV1ii (C0JB15; by similarity); Dermonecrotic toxin LhSicTox-alphaIV1iii (C0JB16; by similarity); Dermonecrotic toxin LhSicTox-alphaIV2 (C0JB17; by similarity); Dermonecrotic toxin LhSicTox-alphaVI1i (C0JB31; by similarity); Dermonecrotic toxin LhSicTox-alphaVI1ii (C0JB32; by similarity)
- Loxosceles intermedia (Brown spider): Dermonecrotic toxin LiSicTox-alphaV1 (A4USB4; by similarity); Dermonecrotic toxin LiSicTox-alphaIA2bi (B2KKV6; by similarity); Dermonecrotic toxin LiSicTox-alphaIA2bii (B2KKV7; by similarity); Dermonecrotic toxin LiSicTox-alphaIA2aiii (B2KKV8; by similarity); Dermonecrotic toxin LiSicTox-alphaII2 (B2KKW0; by similarity); Dermonecrotic toxin LiSicTox-alphaI-1 (P0C2L0; by similarity); Dermonecrotic toxin LiSicTox-alphaIA1a (P0CE80; by similarity); Dermonecrotic toxin LiSicTox-alphaIA1bi (P0CE81; by similarity); Dermonecrotic toxin LiSicTox-alphaIA1bii (P0CE82; by similarity); Dermonecrotic toxin LiSicTox-alphaIA2ai (P0CE83; by similarity); Dermonecrotic toxin LiSicTox-alphaIA2aii (P0CE84; by similarity); Dermonecrotic toxin LiSicTox-alphaIVA1 (P0DM60; by similarity); Dermonecrotic toxin LiSicTox-betaID1 (Q1W694; by similarity); Dermonecrotic toxin LiSicTox-alphaII1 (Q1W695; by similarity); Dermonecrotic toxin LiSicTox-betaIA1ii (Q27Q54; by similarity); Dermonecrotic toxin LiSicTox-betaIA1i (Q2XQ09; by similarity)
- Loxosceles laeta (South American recluse spider) (Scytodes laeta): Dermonecrotic toxin LlSicTox-alphaIII3ii (C0JB12; by similarity); Dermonecrotic toxin LlSicTox-alphaIII3iii (C0JB13; by similarity); Dermonecrotic toxin LlSicTox-alphaIV1i (C0JB23; by similarity); Dermonecrotic toxin LlSicTox-alphaIV1ii (C0JB24; by similarity); Dermonecrotic toxin LlSicTox-alphaIV2i (C0JB25; by similarity); Dermonecrotic toxin LlSicTox-alphaIV2ii (C0JB26; by similarity); Dermonecrotic toxin LlSicTox-alphaIV2iii (C0JB27; by similarity); Dermonecrotic toxin LlSicTox-alphaIV2iv (C0JB28; by similarity); Dermonecrotic toxin LlSicTox-alphaIV3 (C0JB29; by similarity); Dermonecrotic toxin (E5D3Z8; by similarity); Dermonecrotic toxin (E5D3Z9; by similarity); Dermonecrotic toxin LlSicTox-alphaIII-1 (P0C2L1; by similarity); Dermonecrotic toxin LlSicTox-alphaIII2 (Q1KY79; by similarity); Dermonecrotic toxin LlSicTox-alphaIII1ii (Q1KY80; by similarity); Dermonecrotic toxin LlSicTox-betaIA1 (Q8I912; by similarity); Dermonecrotic toxin LlSicTox-alphaIII3i (Q8I913; by similarity); Dermonecrotic toxin LlSicTox-alphaIII1i (Q8I914; by similarity)
- Loxosceles reclusa (Brown recluse spider): Dermonecrotic toxin LrSicTox-alphaIA1i (P0CE78; by similarity); Dermonecrotic toxin LrSicTox-alphaIA1ii (P0CE79; curator inference; PMID:15926888); Dermonecrotic toxin LrSicTox-alphaIB1 (Q5YD75; by similarity); Dermonecrotic toxin LrSicTox-alphaI-1 (Q7M485; by similarity)
- Loxosceles rufescens (Mediterranean recluse spider) (Scytodes rufescens): Dermonecrotic toxin LruSicTox-alphaIC1b (C0JB00; by similarity); Dermonecrotic toxin LruSicTox-alphaIC1c (C0JB01; by similarity); Dermonecrotic toxin LruSicTox-alphaIC1d (C0JB02; by similarity); Dermonecrotic toxin LruSicTox-alphaIC1a (C0JB03; by similarity); Dermonecrotic toxin LruSicTox-alphaIC2 (C0JB04; by similarity); Dermonecrotic toxin LruSicTox-alphaIV1 (C0JB21; by similarity)
- Loxosceles sabina (Tucson recluse spider): Dermonecrotic toxin LsaSicTox-alphaIB2i (C0JAU7; by similarity); Dermonecrotic toxin LsaSicTox-alphaIB2ii (C0JAU8; by similarity); Dermonecrotic toxin LsaSicTox-alphaIB2iii (C0JAU9; by similarity); Dermonecrotic toxin LsaSicTox-alphaIB1ai (C0JAY1; by similarity); Dermonecrotic toxin LsaSicTox-alphaIB1bi (C0JAY2; by similarity); Dermonecrotic toxin LsaSicTox-alphaIB1bii (C0JAY3; by similarity); Dermonecrotic toxin LsaSicTox-alphaIB1aii (C0JAY4; by similarity); Dermonecrotic toxin LsaSicTox-alphaIB1aiii (C0JAY5; by similarity); Dermonecrotic toxin LsaSicTox-alphaIB1aiv (C0JAY8; by similarity); Dermonecrotic toxin LsaSicTox-alphaIB1av (C0JAY9; by similarity); Dermonecrotic toxin LsaSicTox-alphaIB1avi (C0JAZ0; by similarity)
- Loxosceles similis (Brazilian brown spider) (Loxosceles surata): Dermonecrotic toxin LsSicTox-alphaIA1 (Q56JA9; by similarity)
- Loxosceles sp. (strain 4 GJB-2008) (Recluse spider): Dermonecrotic toxin Ls4SicTox-alphaIII1i (C0JB10; by similarity); Dermonecrotic toxin Ls4SicTox-alphaIII1ii (C0JB11; by similarity)
- Loxosceles spadicea (Recluse spider): Dermonecrotic toxin LspaSicTox-alphaIA2i (C0JAS6; by similarity); Dermonecrotic toxin LspaSicTox-alphaIA2ii (C0JAS7; by similarity); Dermonecrotic toxin LspaSicTox-alphaIA2iii (C0JAS8; by similarity); Dermonecrotic toxin LspaSicTox-alphaIA2iv (C0JAT3; by similarity); Dermonecrotic toxin LspaSicTox-alphaIA1i (C0JAT9; by similarity); Dermonecrotic toxin LspaSicTox-alphaIA1ii (C0JAU1; by similarity); Dermonecrotic toxin LspaSicTox-alphaIA1iii (C0JAU2; by similarity); Dermonecrotic toxin LspaSicTox-alphaII1 (C0JB05; by similarity)
- Loxosceles spinulosa (Recluse spider): Dermonecrotic toxin LspiSicTox-betaIE2i (C0JB41; by similarity); Dermonecrotic toxin LspiSicTox-betaIE2ii (C0JB42; by similarity); Dermonecrotic toxin LspiSicTox-betaIE2iii (C0JB43; by similarity); Dermonecrotic toxin LspiSicTox-betaIE3i (C0JB44; by similarity); Dermonecrotic toxin LspiSicTox-betaIE3ii (C0JB45; by similarity); Dermonecrotic toxin LspiSicTox-betaIE4i (C0JB46; by similarity); Dermonecrotic toxin LspiSicTox-betaIE4ii (C0JB47; by similarity); Dermonecrotic toxin LspiSicTox-betaIE1i (C0JB49; by similarity); Dermonecrotic toxin LspiSicTox-betaIE1ii (C0JB50; by similarity); Dermonecrotic toxin LspiSicTox-betaIII1 G (C0JB92; by similarity); Dermonecrotic toxin LspiSicTox-betaIII2 (C0JB93; by similarity); Dermonecrotic toxin LspiSicTox-betaIII1 B (C0JB94; by similarity)
- Loxosceles variegata (Recluse spider): Dermonecrotic toxin LvSicTox-alphaIC1ai (C0JAZ1; by similarity); Dermonecrotic toxin LvSicTox-alphaIC1aii (C0JAZ2; by similarity); Dermonecrotic toxin LvSicTox-alphaIC1aiii (C0JAZ3; by similarity); Dermonecrotic toxin LvSicTox-alphaIC1bi (C0JAZ4; by similarity); Dermonecrotic toxin LvSicTox-alphaIC1bii (C0JAZ5; by similarity); Dermonecrotic toxin LvSicTox-alphaIC1biii (C0JAZ6; by similarity); Dermonecrotic toxin LvSicTox-alphaIC1biv (C0JAZ7; by similarity); Dermonecrotic toxin LvSicTox-alphaIC1bv (C0JAZ8; by similarity); Dermonecrotic toxin LvSicTox-alphaII1 (C0JB06; by similarity)
- Sicarius albospinosus (Six-eyed crab spider) (Hexophthalma albospinosa): Dermonecrotic toxin SaSicTox-betaIIB1 (C0JB91; by similarity)
- Sicarius cf. damarensis (strain GJB-2008) (Six-eyed sand spider): Dermonecrotic toxin SdSicTox-betaIF1 (C0JB55; by similarity); Dermonecrotic toxin SdSicTox-betaIIB1bi (C0JB71; by similarity); Dermonecrotic toxin SdSicTox-betaIIB1bii (C0JB72; by similarity); Dermonecrotic toxin SdSicTox-betaIIB1biii (C0JB73; by similarity); Dermonecrotic toxin SdSicTox-betaIIB1biv (C0JB74; by similarity); Dermonecrotic toxin SdSicTox-betaIIB1bv (C0JB75; by similarity); Dermonecrotic toxin SdSicTox-betaIIB1ai (C0JB76; by similarity); Dermonecrotic toxin SdSicTox-betaIIB1aii (C0JB77; by similarity); Dermonecrotic toxin SdSicTox-betaIIB1aiii (C0JB78; by similarity); Dermonecrotic toxin SdSicTox-betaIIB1ai (C0JB79; by similarity); Dermonecrotic toxin SdSicTox-betaIIB1bvi (C0JB80; by similarity); Dermonecrotic toxin SdSicTox-betaIIB1bvii (C0JB81; by similarity); Dermonecrotic toxin SdSicTox-betaIIB1bviii (C0JB82; by similarity); Dermonecrotic toxin SdSicTox-betaIIB1bix (C0JB83; by similarity); Dermonecrotic toxin SdSicTox-betaIIB1bx (C0JB84; by similarity); Dermonecrotic toxin SdSicTox-betaIIB1bxi (C0JB85; by similarity); Dermonecrotic toxin SdSicTox-betaIIB1bxii (C0JB86; by similarity); Dermonecrotic toxin SdSicTox-betaIIB1bxiii (C0JB87; by similarity); Dermonecrotic toxin SdSicTox-betaIIB1bxiv (C0JB88; by similarity); Dermonecrotic toxin SdSicTox-betaIIB2i (C0JB89; by similarity); Dermonecrotic toxin SdSicTox-betaIIB2ii (C0JB90; by similarity)
- Sicarius patagonicus (Six-eyed sand spider): Dermonecrotic toxin SpaSicTox-betaIF1 (C0JB52; by similarity); Dermonecrotic toxin SpaSicTox-betaIIA1 (C0JB68; by similarity); Dermonecrotic toxin SpaSicTox-betaIIA2 (C0JB69; by similarity); Dermonecrotic toxin SpaSicTox-betaIIA3 (C0JB70; by similarity)
- Sicarius peruensis (Six-eyed sand spider) (Thomisoides peruensis): Dermonecrotic toxin SpeSicTox-betaIB3 (C0JB33; by similarity); Dermonecrotic toxin SpeSicTox-betaIB4 (C0JB34; by similarity); Dermonecrotic toxin SpeSicTox-betaIB1a (C0JB35; by similarity); Dermonecrotic toxin SpeSicTox-betaIB1b (C0JB36; by similarity); Dermonecrotic toxin SpeSicTox-betaIB2a (C0JB37; by similarity); Dermonecrotic toxin SpeSicTox-betaIB2b (C0JB38; by similarity); Dermonecrotic toxin SpeSicTox-betaIF1 (C0JB53; by similarity); Dermonecrotic toxin SpeSicTox-betaIIA3i (C0JB56; by similarity); Dermonecrotic toxin SpeSicTox-betaIIA3ii (C0JB57; by similarity); Dermonecrotic toxin SpeSicTox-betaIIA2ii (C0JB58; by similarity); Dermonecrotic toxin SpeSicTox-betaIIA2i (C0JB60; by similarity); Dermonecrotic toxin SpeSicTox-betaIIA2iii (C0JB61; by similarity); Dermonecrotic toxin SpeSicTox-betaIIA2iv (C0JB62; by similarity); Dermonecrotic toxin SpeSicTox-betaIIA2v (C0JB65; by similarity); Dermonecrotic toxin SpeSicTox-betaIIA1 (C0JB67; by similarity)
